Automatic matches of the figure's words to Homo sapiens gene names (unchecked): ELOB, ELOC, COA3

Caption: APOBEC3-mediated restriction of HIV-1 and Vif counteraction. (A) An HIV or SIV retrovirus integrates into the host genome as a double-stranded DNA provirus (red). This provirus is transcribed to produce genomic RNA (gRNA) and mRNA. The gRNA is exported to the cytoplasm where it is bound by viral Gag polyprotein to facilitate encapsidation (not shown). Additionally, in the cytoplasm are the APOBEC3 (A3) enzymes A3D, A3F, A3G, A3C S188I, and A3H Haplotypes II, V, and VII. The A3 enzymes bind the gRNA and become encapsidated if they escape Vif mediated degradation. There are also the viral proteins reverse transcriptase (RT), nucleocapsid (NC), integrase (IN) among others, with the encapsidated A3. The viral mRNA produces the protein Vif later in the replication cycle and with the highest Vif levels correlating with virus assembly, to purge the cytoplasm of A3 enzymes. However, Vif-mediated degradation is often incomplete. Vif binds CBF-β and Elongin C (EloC) which stabilizes Vif and enables nucleation of the Cullin 5 E3 ubiquitin ligase complex which ubiqutinates A3 enzymes and induces their degradation through the proteasome pathway. (B) A3 enzymes that escape this fate travel to the next target cell of infection within the viral capsid. The capsid stays intact during reverse transcription and is drawn as an expanded view in a box. Here the viral reverse transcriptase copies the gRNA to (−)DNA. This forms a RNA/DNA hybrid (not shown) that is converted to ssDNA by the endonuclease action of the RNaseH domain of reverse transcriptase. During this short time before (+)DNA synthesis starts, A3 enzymes access ssDNA and inhibit reverse transcriptase DNA synthesis from the RNA (round head arrow) or DNA (hatched round head arrow) template, but the blockage is more efficient from the RNA template. Primarily the A3 enzymes deaminate cytosine (C)→ uracil (U) in a 5’CC or 5’TC context. Copying a U in DNA leads to an adenine (A) being inserted on the (+)DNA strand. This causes G→A mutations in the coding strand sense. The uracils can be repaired by host base excision repair (BER) and the proviral DNA can integrate into the host genome. Alternatively, excessive uracils can lead to DNA repair mediated degradation, which destroys the proviral DNA. Integrated but mutated proviral DNA can remain transcriptionally active but does not produce virions. The mRNA can, however, be translated. The defective proteins may be misfolded or truncated leading to their degradation in the proteasome which promotes display of their epitopes on the surface of infected cells and promotes immune recognition.
Paper: Examination of the APOBEC3 Barrier to Cross Species Transmission of Primate Lentiviruses. Amit Gaba, et al. Viruses. 2021 Jun;13(6):1084. PMC8228377, F1
Pathway figure: Examination of the APOBEC3 Barrier to Cross Species Transmission of Primate Lentiviruses
